Transfer of CDP-diacylglycerol--inositol 3-phosphatidyl group: reactions of human microbiome metabolites

Source: MiMeDB, the Microbial Metabolites Database

Reactions (main precursor => main product)
myo-Inositol => CMP; enzyme: CDP-diacylglycerol--inositol 3-phosphatidyltransferase; found in 2 microbes, among them Saccharomyces cerevisiae, Schizosaccharomyces pombe; source RHEA